Category: Non-histone lysine methyltransferases
Organism: Homo sapiens
Source: HGNC, mainclass

Members (43):
1. ANTKMT, ATPSCKMT, CAMKMT, CSKMT, EEF1AKMT1, EEF1AKMT2, EEF1AKMT3, EEF1AKMT4, EEF2KMT, ETFBKMT, EZH1, EZH2, KMT2A, KMT2B, KMT2C, KMT2D, KMT2E, KMT5A, KMT5B, KMT5C, MECOM, METTL13, METTL21A, METTL21C, METTL22, NSD1, NSD2, NSD3, PRDM16, PRDM2, PRDM6, PRDM8, PRDM9, SETD4, SETD5, SETD6, SETMAR, SMYD1, SMYD2, SMYD3, SMYD4, SMYD5, VCPKMT